# acyloxyacyl hydrolase
EC 3.1.1.77
Class: Hydrolases > Acting on ester bonds > Carboxylic-ester hydrolases

## Reaction
* 3-(acyloxy)acyl group of bacterial toxin + H2O = 3-hydroxyacyl group of bacterial toxin + a fatty acid

## Reactions in KEGG
* 3-(Acyloxy)acyl group of bacterial toxin + 2 H2O <=> 3-Hydroxyacyl group of bacterial toxin + 2 Fatty acid (R05792)

## Substrates
* 3-(acyloxy)acyl group of bacterial toxin; H2O

## Products
* 3-hydroxyacyl group of bacterial toxin; fatty acid

## Comment
* The substrate is lipid A on the reducing end of the toxic lipopolysaccharide (LPS) of Salmonella typhimurium and related organisms. It consists of diglucosamine, beta-D-GlcN-(1-> 6)-D-GlcN, attached by glycosylation on O-6 of its non-reducing residue, phosphorylated on O-4 of this residue and on O-1 of its potentially reducing residue. Both residues carry 3-(acyloxy)acyl groups on N-2 and O-3. The enzyme from human leucocytes detoxifies the lipid by hydrolysing the secondary acyl groups from O-3 of the 3-hydroxyacyl groups on the disaccharide (LPS). It also possesses a wide range of phospholipase and acyltransferase activities [e.g. EC 3.1.1.4 (phospholipase A2), EC 3.1.1.5 (lysophospholipase), EC 3.1.1.32 (phospholipase A1) and EC 3.1.1.52 (phosphatidylinositol deacylase)], hydrolysing diacylglycerol and phosphatidyl compounds, but not triacylglycerols. It has a preference for saturated C12-C16 acyl groups.

## Orthologs
* acyloxyacyl hydrolase (AOAH, K01065): human AOAH

## History
* EC 3.1.1.77 created 2001

## References
* Erwin AL and Munford RS. Deacylation of structurally diverse lipopolysaccharides by human acyloxyacyl hydrolase. J Biol Chem 265:16444-9 (1990) PMID:2398058
* Hagen FS et al. Expression and characterization of recombinant human acyloxyacyl hydrolase, a leukocyte enzyme that deacylates bacterial lipopolysaccharides. Biochemistry 30:8415-23 (1991) PMID:1883828
* Munford RS and Hunter JP. Acyloxyacyl hydrolase, a leukocyte enzyme that deacylates bacterial lipopolysaccharides, has phospholipase, lysophospholipase, diacylglycerollipase, and acyltransferase activities in vitro. J Biol Chem 267:10116-21 (1992) PMID:1577781
